# Pulmonary atresia with intact ventricular septum
KEGG disease H01802
Category: Congenital malformation

Pulmonary atresia with intact ventricular septum (PAIVS) is a severe cardiac malformation characterized by variable right ventricular development and imperforate pulmonary valve. PAIVS has a wide spectrum of clinical presentation ranging from cyanosis to shock due to closure of ductus arteriosus. The treatment follows initial stabilization with prostaglandin and establishment of antegrade flow. Because of the morphologic heterogeneity, repair or palliation strategies vary widely, ranging from single ventricle palliation to complete biventricular repair. Overall, regardless of anatomical subtype, survival is poor, reported to be as low as 50% at 5 years.

Drugs
Alprostadil

Classification
Human diseases in ICD-11 classification > 20 Developmental anomalies > Structural developmental anomalies primarily affecting one body system > Structural developmental anomalies of the circulatory system > Structural developmental anomaly of heart or great vessels > LA8A  Congenital anomaly of a ventriculo-arterial valve or adjacent regions

Cross-references
ICD-11: LA8A.10
MeSH: C562832
OMIM: 265150

References
Iacobelli R et al. Role of tricuspid regurgitation in fetal echocardiographic diagnosis of pulmonary atresia with intact ventricular septum. Ultrasound Obstet Gynecol 32:31-5 (2008) doi:10.1002/uog.5356
Bakhru S et al. Transcatheter pulmonary valve perforation using chronic total occlusion wire in pulmonary atresia with intact ventricular septum. Ann Pediatr Cardiol 10:5-10 (2017) doi:10.4103/0974-2069.197065
Alwi M et al. Pulmonary atresia with intact septum: the use of Conquest Pro coronary guidewire for perforation of atretic valve and subsequent interventions. Cardiol Young 23:197-202 (2013) doi:10.1017/S1047951112000595
